Deslanoside (JP19/USP/INN)
KEGG drug D01240
Also called: Cedilanid-d (TN)

Properties
* Formula: C47H74O19
* Exact mass: 942.4824
* Mol weight: 943.08

Efficacy
* Cardiotonic

Targets
* ATP1A

Pathways of the targets
* Cardiac muscle contraction (hsa04260)
* Adrenergic signaling in cardiomyocytes (hsa04261)

Class
* Cardiovascular agent
* DG01703  Cardiotonic
* DG01698  Cardiac glycoside
* DG01697  Digitalis cardiac glycoside
* DG01653  Antiarrhythmics

Classification
* Anatomical Therapeutic Chemical (ATC) classification > C CARDIOVASCULAR SYSTEM > C01 CARDIAC THERAPY > C01A CARDIAC GLYCOSIDES > C01AA Digitalis glycosides > C01AA07 Deslanoside
* Therapeutic category of drugs in Japan > 2  Agents affecting individual organs > 21  Cardiovascular agents > 211  Cardiotonics > 2113  Digitalis
* Drug groups > Cardiovascular agent > DG01703  Cardiotonic > DG01698  Cardiac glycoside > DG01697  Digitalis cardiac glycoside
* Drug groups > Cardiovascular agent > DG01653  Antiarrhythmics
* Target-based classification of drugs > Enzymes > Hydrolases (EC3) > ATPase > ATP1A
* Drugs listed in the Japanese Pharmacopoeia > Chemicals

Comment
* Digitalis glycoside
* Same as: C12669
* Therapeutic category: 2113
* ATC code: C01AA07
* Product: D01240<JP>

Cross-references
* CAS: 17598-65-1
* PubChem: 7848303
* ChEBI: 31468
* LigandBox: D01240
* J-GLOBAL: J4.081I
